Candidate Homo sapiens genes, from OCR of the figure and alias matching: CA1, E2F1, GRB2, MTOR, CEBPB, JUN, IL6, 100187907

Caption: ZINC24469384 regulates genes involved in P53 and STAT signaling pathways. (A) The molecular activate prediction of P53 pathway using genes altered by three time points. (B) The molecular activate prediction of STAT signaling pathways using genes altered by three time points. Different shapes represent different classes of protein, upregulation was represented by red, downregulation was represented by green, direct interaction was represented by solid lines and indirect interactions was represented by dashed lines. The pathways were generated via IPA (QIAGEN Inc., https://www.qiagenbioinformatics.com/products/ingenuity-pathway-analysis/).
Paper: A novel benzamine lead compound of histone deacetylase inhibitor ZINC24469384 can suppresses HepG2 cells proliferation by upregulating NR1H4. Qiuhang Song, et al. Sci Rep. 2019;9:2350. PMC6382829, F5
Pathway figure: ZINC24469384 regulates genes involved in P53 and STAT signaling pathways
